Caption: Intracellular MAPK signaling pathways activated under extracellular signaling and StII action. Membrane perturbation induced by various stimuli provokes the activation of the MAPKs cascade. The targets of MAPKs in the cytosol and nucleus are responsible for the biological response leading to cell survival or death. Pore formation by StII induces ERK1/2 activation through MEK1/2 pathway. In normal BHK cells, the inhibition of ERK1/2 increases cell death, suggesting their involvement in cellular defense []. However, the ERK1/2 activation in tumor Raji cells is related to cellular death []. Pore formation by StII causes K+ efflux through the StII’s pore and an increase in intracellular Ca2+ from the external medium and ER []. As a result, MAP3K activation takes place, eliciting p38 phosphorylation. The activation of p38 kinase is associated with cell survival in BHK [] and P3X63Ag cells (unpublished results). * Indicates those processes in which the intervention of StII has been identified.
Paper: Panorama of the Intracellular Molecular Concert Orchestrated by Actinoporins, Pore-Forming Toxins from Sea Anemones. Carlos Alvarez, et al. Toxins (Basel). 2021 Aug;13(8):567. PMC8402351, F2
Pathway figure: Panorama of the Intracellular Molecular Concert Orchestrated by Actinoporins, Pore-Forming Toxins from Sea Anemones
